3-Methylglutaconic Aciduria Type III (SMP0000140, PW000067)

Organism: Homo sapiens
Category: Metabolite Pathway / Disease

Summary:
3-Methylglutaconic aciduria type 3 (Costeff syndrome; Optic atrophy plus syndrome) is an autosomal recessive disease caused by a deficiency in the OPA3 code which does for optic atrophy 3 protein. A deficiency of this enzyme results in accumulation of 3-methylglutaconic acid and methylglutaric acid. Symptoms include ataxia, dysarthria, optic atrophy, and neurological deterioration.

Proteins:
3-hydroxyisobutyrate dehydrogenase, mitochondrial (HIBADH, P31937); Enoyl-CoA hydratase, mitochondrial (ECHS1, P30084); Isovaleryl-CoA dehydrogenase, mitochondrial (IVD, P26440); Medium-chain specific acyl-CoA dehydrogenase, mitochondrial (ACADM, P11310); Short-chain specific acyl-CoA dehydrogenase, mitochondrial (ACADS, P16219); Aldehyde oxidase (AOX1, Q06278); 3-hydroxyacyl-CoA dehydrogenase type-2 (HSD17B10, Q99714); Short/branched chain specific acyl-CoA dehydrogenase, mitochondrial (ACADSB, P45954); Methylmalonate-semialdehyde dehydrogenase [acylating], mitochondrial (ALDH6A1, Q02252); Dihydrolipoyl dehydrogenase, mitochondrial (DLD, P09622); Aldehyde dehydrogenase, mitochondrial (ALDH2, P05091); Hydroxymethylglutaryl-CoA lyase, mitochondrial (HMGCL, P35914); Branched-chain-amino-acid aminotransferase, cytosolic (BCAT1, P54687); 2-oxoisovalerate dehydrogenase subunit alpha, mitochondrial (BCKDHA, P12694); 2-oxoisovalerate dehydrogenase subunit beta, mitochondrial (BCKDHB, P21953); 3-ketoacyl-CoA thiolase, mitochondrial (ACAA2, P42765); Hydroxymethylglutaryl-CoA synthase, mitochondrial (HMGCS2, P54868); Acetyl-CoA acetyltransferase, mitochondrial (ACAT1, P24752); Methylcrotonoyl-CoA carboxylase subunit alpha, mitochondrial (MCCC1, Q96RQ3); Methylcrotonoyl-CoA carboxylase beta chain, mitochondrial (MCCC2, Q9HCC0); 4-aminobutyrate aminotransferase, mitochondrial (ABAT, P80404); Propionyl-CoA carboxylase alpha chain, mitochondrial (PCCA, P05165); Propionyl-CoA carboxylase beta chain, mitochondrial (PCCB, P05166); Succinyl-CoA:3-ketoacid coenzyme A transferase 1, mitochondrial (OXCT1, P55809); 3-hydroxyisobutyryl-CoA hydrolase, mitochondrial (HIBCH, Q6NVY1); Isobutyryl-CoA dehydrogenase, mitochondrial (ACAD8, Q9UKU7); Methylglutaconyl-CoA hydratase, mitochondrial (AUH, Q13825); Lipoamide acyltransferase component of branched-chain alpha-keto acid dehydrogenase complex, mitochondrial (DBT, P11182)

Metabolites:
(S)-3-Hydroxyisobutyric acid; (S)-3-Hydroxyisobutyryl-CoA; (S)-Methylmalonic acid semialdehyde; (S)-beta-Aminoisobutyric acid; 2-Methyl-1-hydroxypropyl-ThPP; 2-Methyl-3-hydroxybutyryl-CoA; 2-Methylacetoacetyl-CoA; 2-Methylbutyryl-CoA; 3-Hydroxy-3-methylglutaryl-CoA; 3-Hydroxyisovaleryl-CoA; 3-Methyl-1-hydroxybutyl-ThPP; 3-Methyl-2-oxovaleric acid; 3-Methylcrotonyl-CoA; 3-Methylglutaconyl-CoA; Acetoacetic acid; Acetoacetyl-CoA; Acetyl-CoA; Adenosine diphosphate; Adenosine triphosphate; Carbon dioxide; Coenzyme A; Dihydrolipoamide; Hydrogen Ion; Hydrogen carbonate; Hydrogen peroxide; Isobutyryl-CoA; Isovaleryl-CoA; Ketoleucine; L-Glutamic acid; L-Isoleucine; L-Leucine; L-Valine; Lipoamide; Methacrylyl-CoA; Methylmalonic acid; NAD; NADH; Oxoglutaric acid; Oxygen; Phosphate; Propionyl-CoA; R-Methylmalonyl-CoA; Reduced electron-transfer flavoprotein; S-(2-Methylbutanoyl)-dihydrolipoamide; S-(2-Methylpropionyl)-dihydrolipoamide-E; S-(3-Methylbutanoyl)-dihydrolipoamide-E; S-Methylmalonyl-CoA; Succinic acid; Succinyl-CoA; Thiamine pyrophosphate; Tiglyl-CoA; Water; electron-transfer flavoprotein; α-Ketoisovaleric acid

Reactions:
1. Oxoglutaric acid + L-Leucine => Ketoleucine + L-Glutamic acid; catalyst: Branched-chain-amino-acid aminotransferase, cytosolic (BCAT1); EC 2.6.1.42; in Cytosol
2. 3-Hydroxyisovaleryl-CoA => Water + 3-Methylcrotonyl-CoA; catalyst: Enoyl-CoA hydratase, mitochondrial (ECHS1); EC 4.2.1.17; in Mitochondrion
3. Oxoglutaric acid + L-Valine => α-Ketoisovaleric acid + L-Glutamic acid; catalyst: Branched-chain-amino-acid aminotransferase, cytosolic (BCAT1); EC 2.6.1.42; in Cytosol
4. Oxoglutaric acid + L-Isoleucine => 3-Methyl-2-oxovaleric acid + L-Glutamic acid; catalyst: Branched-chain-amino-acid aminotransferase, cytosolic (BCAT1); EC 2.6.1.42; in Cytosol
5. Oxoglutaric acid + (S)-beta-Aminoisobutyric acid <=> L-Glutamic acid + (S)-Methylmalonic acid semialdehyde; catalyst: 4-aminobutyrate aminotransferase, mitochondrial (ABAT); in Mitochondrion
6. NAD + Water + (S)-Methylmalonic acid semialdehyde + Coenzyme A => Propionyl-CoA + Hydrogen carbonate + NADH; catalyst: Methylmalonate-semialdehyde dehydrogenase [acylating], mitochondrial (ALDH6A1); in Mitochondrion
7. Adenosine triphosphate + 3-Methylcrotonyl-CoA + Hydrogen carbonate => 3-Methylglutaconyl-CoA + Adenosine diphosphate; catalyst: Methylcrotonoyl-CoA carboxylase beta chain, mitochondrial (MCCC2), Methylcrotonoyl-CoA carboxylase subunit alpha, mitochondrial (MCCC1); EC 6.4.1.4; in Cytosol
8. Water + 3-Methylglutaconyl-CoA => 3-Hydroxy-3-methylglutaryl-CoA; catalyst: Methylglutaconyl-CoA hydratase, mitochondrial (AUH); EC 4.2.1.18; in Mitochondrion
9. 3-Hydroxy-3-methylglutaryl-CoA => Acetyl-CoA; catalyst: Hydroxymethylglutaryl-CoA lyase, mitochondrial (HMGCL); EC 4.1.3.4; in Mitochondrion
10. 2 Acetyl-CoA => Acetoacetyl-CoA + Coenzyme A; catalyst: Acetyl-CoA acetyltransferase, mitochondrial (ACAT1); EC 2.3.1.9; in Mitochondrion
11. Acetoacetyl-CoA + Water + Acetyl-CoA => Coenzyme A + 3-Hydroxy-3-methylglutaryl-CoA; catalyst: Hydroxymethylglutaryl-CoA synthase, mitochondrial (HMGCS2); EC 2.3.3.10; in Mitochondrion
12. 3-Hydroxy-3-methylglutaryl-CoA => Acetoacetic acid; catalyst: Hydroxymethylglutaryl-CoA lyase, mitochondrial (HMGCL); EC 4.1.3.4; in Mitochondrial Matrix
13. Adenosine triphosphate + Propionyl-CoA + Hydrogen carbonate => S-Methylmalonyl-CoA + Adenosine diphosphate + Phosphate; catalyst: Propionyl-CoA carboxylase beta chain, mitochondrial (PCCB), Propionyl-CoA carboxylase alpha chain, mitochondrial (PCCA); EC 6.4.1.3; in Mitochondrion
14. S-Methylmalonyl-CoA => R-Methylmalonyl-CoA; in Mitochondrion
15. R-Methylmalonyl-CoA => Succinyl-CoA; in Mitochondrion
16. Succinyl-CoA + Acetoacetic acid => Acetoacetyl-CoA + Succinic acid; catalyst: Succinyl-CoA:3-ketoacid coenzyme A transferase 1, mitochondrial (OXCT1); EC 2.8.3.5; in Mitochondrion
17. Water + (S)-Methylmalonic acid semialdehyde + Oxygen => Methylmalonic acid + Hydrogen peroxide; catalyst: Aldehyde oxidase (AOX1); in Mitochondrion
18. Methylmalonic acid => R-Methylmalonyl-CoA; in Mitochondrion
19. NAD + Water + (S)-Methylmalonic acid semialdehyde => Methylmalonic acid + NADH; catalyst: Aldehyde dehydrogenase, mitochondrial (ALDH2); EC 1.2.1.3; in Mitochondrion
20. 3-Methyl-2-oxovaleric acid + Thiamine pyrophosphate => Carbon dioxide + 2-Methyl-1-hydroxypropyl-ThPP; catalyst: 2-oxoisovalerate dehydrogenase (BCKDHB, BCKDHA); EC 1.2.4.4; in Mitochondrion
21. 2-Methyl-1-hydroxypropyl-ThPP => S-(2-Methylpropionyl)-dihydrolipoamide-E; in Mitochondrial Matrix
22. Coenzyme A + S-(2-Methylpropionyl)-dihydrolipoamide-E => Isobutyryl-CoA + Dihydrolipoamide; catalyst: Lipoamide acyltransferase component of branched-chain alpha-keto acid dehydrogenase complex, mitochondrial (DBT); EC 2.3.1.168; in Mitochondrion
23. Isobutyryl-CoA + electron-transfer flavoprotein => Reduced electron-transfer flavoprotein + Methacrylyl-CoA; catalyst: Short/branched chain specific acyl-CoA dehydrogenase, mitochondrial (ACADSB), Short-chain specific acyl-CoA dehydrogenase, mitochondrial (ACADS), Isobutyryl-CoA dehydrogenase, mitochondrial (ACAD8); EC 1.3.8.1; in Mitochondrion
24. Water + Methacrylyl-CoA => (S)-3-Hydroxyisobutyryl-CoA; catalyst: Enoyl-CoA hydratase, mitochondrial (ECHS1); EC 4.2.1.17; in Mitochondrion
25. Water + (S)-3-Hydroxyisobutyryl-CoA => Coenzyme A + (S)-3-Hydroxyisobutyric acid; catalyst: 3-hydroxyisobutyryl-CoA hydrolase, mitochondrial (HIBCH); EC 3.1.2.4; in Mitochondrion
26. NAD + (S)-3-Hydroxyisobutyric acid => (S)-Methylmalonic acid semialdehyde + Hydrogen Ion + NADH; catalyst: Enoyl-CoA hydratase, mitochondrial (ECHS1), 3-hydroxyisobutyrate dehydrogenase, mitochondrial (HIBADH); EC 1.1.1.31; in Mitochondrion
27. Isobutyryl-CoA + electron-transfer flavoprotein <=> Reduced electron-transfer flavoprotein + Methacrylyl-CoA; catalyst: Medium-chain specific acyl-CoA dehydrogenase, mitochondrial (ACADM); EC 1.3.8.7; in Mitochondrion
28. Dihydrolipoamide [Mitochondrion] + NAD [Mitochondrion] => Lipoamide [Mitochondrion] + NADH [Mitochondrial Matrix] + Hydrogen Ion [Mitochondrion]; catalyst: Dihydrolipoyl dehydrogenase E3 (DLD) in Mitochondrial Matrix; EC 1.8.1.4
29. Lipoamide => S-(2-Methylpropionyl)-dihydrolipoamide-E; catalyst: 2-oxoisovalerate dehydrogenase subunit beta, mitochondrial (BCKDHB), 2-oxoisovalerate dehydrogenase subunit alpha, mitochondrial (BCKDHA); EC 1.2.4.4; in Mitochondrial Matrix
30. Lipoamide + 2-Methyl-1-hydroxypropyl-ThPP => Thiamine pyrophosphate + S-(2-Methylbutanoyl)-dihydrolipoamide; catalyst: 2-oxoisovalerate dehydrogenase subunit beta, mitochondrial (BCKDHB), 2-oxoisovalerate dehydrogenase subunit alpha, mitochondrial (BCKDHA); EC 1.2.4.4; in Cytosol
31. Coenzyme A + S-(2-Methylbutanoyl)-dihydrolipoamide => 2-Methylbutyryl-CoA + Dihydrolipoamide; catalyst: Lipoamide acyltransferase component of branched-chain alpha-keto acid dehydrogenase complex, mitochondrial (DBT); EC 2.3.1.168; in Mitochondrion
32. 2-Methylbutyryl-CoA + electron-transfer flavoprotein => Tiglyl-CoA + Reduced electron-transfer flavoprotein; catalyst: Short/branched chain specific acyl-CoA dehydrogenase, mitochondrial (ACADSB), Short-chain specific acyl-CoA dehydrogenase, mitochondrial (ACADS); EC 1.3.8.1; in Mitochondrion
33. Water + Tiglyl-CoA => 2-Methyl-3-hydroxybutyryl-CoA; catalyst: Enoyl-CoA hydratase, mitochondrial (ECHS1); EC 4.2.1.17; in Mitochondrion
34. NAD + 2-Methyl-3-hydroxybutyryl-CoA <=> 2-Methylacetoacetyl-CoA + NADH; catalyst: 3-hydroxyacyl-CoA dehydrogenase type-2 (HSD17B10); in Mitochondrion
35. Coenzyme A + 2-Methylacetoacetyl-CoA => Propionyl-CoA + Acetyl-CoA; catalyst: 3-ketoacyl-CoA thiolase, mitochondrial (ACAA2); EC 2.3.1.16; in Mitochondrion
36. 2-Methylbutyryl-CoA + electron-transfer flavoprotein <=> Tiglyl-CoA + Reduced electron-transfer flavoprotein; catalyst: Medium-chain specific acyl-CoA dehydrogenase, mitochondrial (ACADM); EC 1.3.8.7; in Mitochondrion
37. α-Ketoisovaleric acid + Thiamine pyrophosphate => Carbon dioxide + 2-Methyl-1-hydroxypropyl-ThPP; catalyst: 2-oxoisovalerate dehydrogenase (BCKDHA, BCKDHB); EC 1.2.4.4; in Cytosol
38. Ketoleucine + Thiamine pyrophosphate => Carbon dioxide + 3-Methyl-1-hydroxybutyl-ThPP; catalyst: 2-oxoisovalerate dehydrogenase (BCKDHB, BCKDHA); EC 1.2.4.4; in Mitochondrion
39. 3-Methyl-1-hydroxybutyl-ThPP + 2-Methyl-1-hydroxypropyl-ThPP => Thiamine pyrophosphate; catalyst: 2-oxoisovalerate dehydrogenase subunit alpha, mitochondrial (BCKDHA), 2-oxoisovalerate dehydrogenase subunit beta, mitochondrial (BCKDHB); EC 1.2.4.4; in Mitochondrial Matrix
40. 3-Methyl-1-hydroxybutyl-ThPP + Lipoamide => S-(3-Methylbutanoyl)-dihydrolipoamide-E; catalyst: 2-oxoisovalerate dehydrogenase subunit alpha, mitochondrial (BCKDHA), 2-oxoisovalerate dehydrogenase subunit beta, mitochondrial (BCKDHB); EC 1.2.4.4; in Mitochondrial Matrix
41. S-(3-Methylbutanoyl)-dihydrolipoamide-E + Coenzyme A => Isovaleryl-CoA + Dihydrolipoamide; catalyst: Lipoamide acyltransferase component of branched-chain alpha-keto acid dehydrogenase complex, mitochondrial (DBT); EC 2.3.1.168; in Mitochondrion
42. electron-transfer flavoprotein + Isovaleryl-CoA => Reduced electron-transfer flavoprotein + 3-Methylcrotonyl-CoA; catalyst: Isovaleryl-CoA dehydrogenase, mitochondrial (IVD); EC 1.3.8.4; in Mitochondrion
43. electron-transfer flavoprotein + Isovaleryl-CoA <=> Reduced electron-transfer flavoprotein + 3-Methylcrotonyl-CoA; catalyst: Medium-chain specific acyl-CoA dehydrogenase, mitochondrial (ACADM); EC 1.3.8.7; in Mitochondrion

Linked pathways:
Pyrimidine Metabolism (SMP0000046) via (S)-beta-Aminoisobutyric acid; Citric Acid Cycle (SMP0000057) via Acetyl-CoA, Succinyl-CoA; Propanoate Metabolism (SMP0000016) via Propionyl-CoA

References:
PMID 2494568, PMID 11668429, PMID 1382150, PMID 12126933, PMID 21613372, PMID 21104317, PMID 22326532, PMID 2365818, PMID 8651316, PMID 21844576, PMID 1420356, PMID 14702039, PMID 8406489, PMID 3693355, PMID 32